Organism: Rhizobiales
Source: RegPrecise 3
Regulator type: Transcription factor
Regulation mode: activator
Genomes: Mesorhizobium loti MAFF303099 (29 genes); Rhizobium sp. NGR234 (28 genes); Xanthobacter autotrophicus Py2 (36 genes); Rhizobium leguminosarum bv. viciae 3841 (11 genes); Bradyrhizobium japonicum USDA 110 (26 genes); Rhodopseudomonas palustris CGA009 (38 genes); Sinorhizobium meliloti 1021 (13 genes); Bradyrhizobium sp. BTAi1 (45 genes); Nitrobacter winogradskyi Nb-255 (1 genes); Rhizobium etli CFN 42 (19 genes); Azorhizobium caulinodans ORS 571 (34 genes)
Most common sites: TGTCGGCTCCGCGACA, TGCCAGAAACCTGACA, TGTCGCATTCCCGACG, TGTCGGGTTTGCAACA, TGTCTGATCGGCGACA, TTTCTGAAACCCAACA

Regulated gene orthologs, most conserved first:
- nifD (Nitrogenase (molybdenum-iron) alpha chain (EC 1.18.6.1)): 10 of 11 genomes (mlr5906, NGR_a00880, Xaut_0089, pRL100161, blr1743, RPA4619, SMa0827, BBta_5924, RHE_PD00201, AZC_1040)
- nifK (Nitrogenase (molybdenum-iron) beta chain (EC 1.18.6.1)): 10 of 11 genomes (mlr5907, NGR_a00870, Xaut_0090, pRL100160, blr1744, RPA4618, SMa0829, BBta_5923, RHE_PD00200, AZC_1039)
- nifE (Nitrogenase FeMo-cofactor scaffold and assembly protein NifE): 10 of 11 genomes (mlr5908, NGR_a01100, Xaut_0091, pRL100159, blr1745, RPA1373, SMa0830, BBta_5922, RHE_PD00199, AZC_1038)
- nifN (Nitrogenase FeMo-cofactor scaffold and assembly protein NifN): 10 of 11 genomes (mlr5909, NGR_a01090, Xaut_0092, pRL100158, blr1746, RPA1372, SMa0873, BBta_5921, RHE_PD00198, AZC_1037)
- nifB (Nitrogenase FeMo-cofactor synthesis FeS core scaffold and assembly protein NifB): 9 of 11 genomes (mll5855, NGR_a01270, Xaut_0111, pRL100195, RPA4630, SMa0814, BBta_5904, RHE_PD00229, AZC_3414)
- fdxN (4Fe-4S ferredoxin, nitrogenase-associated): 9 of 11 genomes (msl8750, NGR_a01280, Xaut_0083, bll1075, RPA4631, SMa0811, BBta_5932, RHE_PD00230, AZC_1043)
- fixB (Electron transfer flavoprotein, beta subunit): 9 of 11 genomes (mll5862, NGR_a01220, Xaut_0142, pRL100200, RPA4605, SMa0822, BBta_5872, RHE_PD00224, AZC_3447)
- fixA (Electron transfer flavoprotein, alpha subunit): 9 of 11 genomes (mll5861, NGR_a01230, Xaut_0141, pRL100199, RPA4604, SMa0819, BBta_5871, RHE_PD00225, AZC_3448)
- fixC (Electron-transferring-flavoprotein dehydrogenase): 9 of 11 genomes (mll5860, NGR_a01240, Xaut_0140, pRL100198, RPA4603, SMa0817, BBta_5870, RHE_PD00226, AZC_3449)
- fixX (Ferredoxin-like protein, FixX): 9 of 11 genomes (msl5859, NGR_a01250, Xaut_0139, pRL100197, RPA4602, SMa0816, BBta_5869, RHE_PD00227, AZC_3450)
- nifH (Nitrogenase (molybdenum-iron) reductase and maturation protein NifH): 9 of 11 genomes (mlr5905, NGR_a00890, Xaut_0088, pRL100162, RPA4620, SMa0825, BBta_5879, RHE_PD00202, AZC_3443)
- nifX (Nitrogenase FeMo-cofactor carrier protein NifX): 8 of 11 genomes (mlr5911, NGR_a01080, Xaut_0093, blr1747, RPA1371, BBta_5920, RHE_PD00197, AZC_1036)
- nifT (Nitrogen fixation protein NifT): 7 of 11 genomes (msl5852, NGR_a01300, Xaut_0109, RPA4623, SMa0810, BBta_5906, AZC_3412)
- iscN (Fe-S cofactor nitrogenase synthesis protein IscN): 7 of 11 genomes (mll5942, NGR_a01210, Xaut_0149, blr1755, RPA4610, BBta_5909, AZC_3409)
- PF03270 (Conserved hypothetical protein, probably related to nitrogen fixation protein): 7 of 11 genomes (mlr5912, NGR_a01070, Xaut_0094, blr1748, RPA4614, BBta_5919, AZC_1035)
- PF05082 (Conserved hypothetical protein, probably related to nitrogen fixation protein): 6 of 11 genomes (msr5868, Xaut_0095, bsr1749, RPA4613, BBta_5918, AZC_3451)
- nifQ (Nitrogenase FeMo-cofactor synthesis molybdenum delivery protein NifQ): 6 of 11 genomes (mlr5871, NGR_a01190, Xaut_0097, RPA4611, BBta_5878, RHE_PD00259)
- nifZ (Nitrogen fixation protein NifZ): 6 of 11 genomes (mll5854, NGR_a01290, Xaut_0116, RPA4625, BBta_5899, AZC_3419)
- nifA (Nitrogen fixation transcriptional regulator NifA, Fis family): 6 of 11 genomes (mll5857, NGR_a01260, Xaut_0082, pRL100196, blr2037, BBta_5933)
- nifW (Nitrogenase stabilizing/protective protein NifW): 6 of 11 genomes (NGR_a00940, Xaut_0152, blr1771, RPA4606, BBta_5873, AZC_3446)
- fdxB (Nitrogenase specific ferredoxin III protein FdxB): 5 of 11 genomes (mlr5869, Xaut_0096, bsr1750, RPA4612, BBta_5917)
- frxA (2(4Fe-4S) ferredoxin in Nif regulon, iron-sulfur compound bisynthesis): 5 of 11 genomes (mll5941, Xaut_0112, RPA4629, BBta_5903, AZC_3415)
- nifS (Cysteine desulfurase (EC 2.8.1.7), NifS subfamily): 5 of 11 genomes (NGR_a00930, Xaut_0108, RPA4608, BBta_5907, AZC_3411)
- nifU (Iron-sulfur cluster assembly scaffold protein NifU): 4 of 11 genomes (Xaut_0107, RPA4609, BBta_5908, AZC_3410)
- hesB (probable iron binding protein from the HesB_IscA_SufA family in Nif operon): 4 of 11 genomes (Xaut_0113, RPA4628, BBta_5902, AZC_3416)
- RPA4627 (Conserved hypothetical protein, associated with nitrogen fixation genes): 4 of 11 genomes (Xaut_0114, RPA4627, BBta_5901, AZC_3417)
- PF05484 (LRV (FeS)4 cluster domain protein clustered with nitrogenase cofactor synthesis): 4 of 11 genomes (Xaut_0115, RPA4626, BBta_5900, AZC_3418)
- xdhC (Xanthine and CO dehydrogenases maturation factor, XdhC/CoxF family): 4 of 11 genomes (Xaut_0125, RPA4634, BBta_5936, AZC_1052)
- grlA (Glutaredoxin-related protein): 4 of 11 genomes (Xaut_0123, BBta_5883, Nwi_1312, AZC_3438)
- ahpC1 (Alkyl hydroperoxide reductase protein (EC 1.6.4.-)): 3 of 11 genomes (mll5873, NGR_a01200, RHE_PD00217)
- cpxP (Cytochrome P450 protein CpxP): 3 of 11 genomes (mlr6364, NGR_a02700, blr2144)
- cpxR (Putative cytochrome P450 hydroxylase): 3 of 11 genomes (mlr6365, NGR_a02710, blr2145)
- modB (Molybdate ABC transporter, permease protein): 3 of 11 genomes (NGR_c29850, blr6952, BBta_2079)
- modC (Molybdate ABC transporter, ATP-binding protein): 3 of 11 genomes (NGR_c29860, blr6953, BBta_2078)
- fer2 (Ferredoxin, 2Fe-2S (AaFd4)): 3 of 11 genomes (Xaut_2332, BBta_5882, AZC_0303)
- nifV (Homocitrate synthase (EC 2.3.3.14)): 3 of 11 genomes (Xaut_0150, RPA4607, BBta_5875)
- bolA (BolA protein, predicted transcription regulator): 3 of 11 genomes (Xaut_0124, BBta_5884, AZC_3437)
- fixR (Oxidoreductase, short chain dehydrogenase/reductase family): 3 of 11 genomes (blr2036, RPA4633, BBta_5935)
- cheY (Predicted response regulator receiver protein): 3 of 11 genomes (RPA1001, BBta_5880, AZC_3442)
- nifO (Nitrogenase-associated protein NifO): 3 of 11 genomes (RPA1000, BBta_5881, AZC_3441)
- cpxA (Cytochrome P450 monooxygenase protein): 2 of 11 genomes (mlr5876, RHE_PD00215)
- nifP (Serine acetyltransferase (EC 2.3.1.30)): 2 of 11 genomes (Xaut_0151, BBta_5874)
- hupS (Uptake hydrogenase small subunit precursor (EC 1.12.99.6)): 2 of 11 genomes (blr1720, RPA0962)
- hupL (Uptake hydrogenase large subunit (EC 1.12.99.6)): 2 of 11 genomes (blr1721, RPA0963)
- hupC (Ni,Fe-hydrogenase I cytochrome b subunit): 2 of 11 genomes (blr1722, RPA0964)
- rpoN (RNA polymerase sigma-54 factor RpoN): 2 of 11 genomes (blr1883, BBta_0121)
- modA (Molybdenum ABC transporter, substrate-binding protein ModA (TC 3.A.1.8.1)): 2 of 11 genomes (blr6951, BBta_2080)
- ahpC (Alkyl hydroperoxide reductase protein C (EC 1.6.4.-)): 2 of 11 genomes (BBta_5863, AZC_1051)
- ahpD (Alkylhydroperoxidase protein D): 2 of 11 genomes (BBta_5864, AZC_1050)
- mlr5875 (Hypothetical protein): 1 of 11 genomes (mlr5875)
- ompW (Outer membrane protein W precursor): 1 of 11 genomes (mll6127)
- groES3 (Heat shock protein 60 family co-chaperone GroES): 1 of 11 genomes (bll2060)
- groEL (Heat shock protein 60 family chaperone GroEL): 1 of 11 genomes (bll2059)
- cpx1 (Cytochrome P450-family protein): 1 of 11 genomes (blr2143)
- orf110 (Hypothetical protein ORF 110): 1 of 11 genomes (SMa0872)
- irr (Iron-responsive regulator Irr, Fur family): 1 of 11 genomes (BBta_5877)

Regulog: NifA - Rhizobiales
Biological process: Nitrogen fixation
Regulator family: Fis
